protein NEDDylation (MetaCyc pathway; reactions matched in BKMS-react)

- cullin-RING-type E3 NEDD8 transferase (EC 2.3.2.32) [Homo sapiens RBX1, RNF7; Mus musculus Rbx1, Rnf7]: [E2 NEDD8-conjugating enzyme]-S-[NEDD8-protein]-yl-L-cysteine + [cullin]-L-lysine = [E2 NEDD8-conjugating enzyme]-L-cysteine + [cullin]-N6-[NEDD8-protein]-yl-L-lysine
   note: natural substrates, protein
   ids: MetaCyc RXN-18740; BRENDA BR52253
- E1 NEDD8-activating enzyme (EC 6.2.1.64) [Homo sapiens UBA3; Mus musculus Uba3; Saccharomyces cerevisiae S288C UBA3; Arabidopsis thaliana ECR1]: [E1 NEDD8-activating enzyme]-L-cysteine + [NEDD8] C-terminal glycine + ATP = [E1 NEDD8-activating enzyme]-S-[NEDD8 protein]-yl-L-cysteine + AMP + diphosphate
   note: natural substrates, protein
   ids: MetaCyc RXN-18742
- E2 NEDD8-conjugating enzyme (EC 2.3.2.34) [Homo sapiens UBE2M, UBE2F; Mus musculus Ube2f, Ube2fb, Ube2m; Saccharomyces cerevisiae S288C UBC12]: [E1 NEDD8-activating enzyme]-S-[NEDD8 protein]-yl-L-cysteine + [E2 NEDD8-conjugating enzyme]-L-cysteine = [E1 NEDD8-activating enzyme]-L-cysteine + [E2 NEDD8-conjugating enzyme]-S-[NEDD8-protein]-yl-L-cysteine
   note: natural substrates, protein
   ids: MetaCyc RXN-18741; BRENDA BR53073
Gene names in square brackets are Swiss-Prot proteins with that EC number.